One subsystem of iUMN146_1321, a genome-scale metabolic model of Escherichia coli UM146: 1 reaction and 4 genes.

1. Phenylacetic acid transport via outer membrane porin
   Phenylacetic acid [extracellular space] ⇌ Phenylacetic acid [periplasm]
   Genes: UM146_16010 or UM146_12900 or UM146_10035 or UM146_05725

Genes: UM146_16010, UM146_12900, UM146_10035, UM146_05725

Subsystem: Aromatic Acid Breakdown